Autoimmune acquired factor XIII (F13) deficiency
KEGG disease H01759
Also called: Autoimmune hemorrhaphilia XIII/13
Category: Hematologic disease

Autoimmune acquired factor XIII (F13) deficiency or autoimmune hemorrhaphilia resulted from the generation of anti-F13 antibodies (AHFXIII) is a rare but severe life-threatening bleeding disorder. In contrast, non-autoimmune hemorrhagic acquired F13 deficiency (HAF13D) is a less severe bleeding disease secondary to various disease conditions. AHFXIII must be distinguished from HAF13D since AHFXIII requires immunosuppressive therapy to eradicate autoantibodies in addition to F13 replacement therapy to arrest bleeding. Patients with acquired F13 deficiency, in particular those with AHFXIII, are on the increase, at least in Japan.

## Classification
  Human diseases in ICD-11 classification > 03 Diseases of the blood or blood-forming organs > Coagulation defects, purpura or other haemorrhagic or related conditions > Coagulation defects > Haemorrhagic diseases due to acquired coagulation factor defects > 3B21  Haemorrhagic disorder due to circulating anticoagulants and coagulation factors

## Cross-references
  ICD-11: 3B21
  MeSH: D005177

## References
  Ichinose A. Autoimmune acquired factor XIII deficiency due to anti-factor XIII/13 antibodies: A summary of 93 patients. Blood Rev 31:37-45 (2017) doi:10.1016/j.blre.2016.08.002
  Tahlan A and Ahluwalia J. Factor XIII: congenital deficiency factor XIII, acquired deficiency, factor XIII A-subunit, and factor XIII B-subunit. Arch Pathol Lab Med 138:278-81 (2014) doi:10.5858/arpa.2012-0639-RS
  Ichinose A. Factor XIII is a key molecule at the intersection of coagulation and fibrinolysis as well as inflammation and infection control. Int J Hematol 95:362-70 (2012) doi:10.1007/s12185-012-1064-3
